PAB-dependent poly(A)-specific ribonuclease subunit 2
KEGG ortholog K12571
Symbol: PAN2
EC: 3.1.13.4

## Pathways
  RNA degradation (map03018)

## Functional classification
  KEGG Orthology (KO) > Brite Hierarchies > Protein families: genetic information processing > Messenger RNA biogenesis
  Enzymes > 3. Hydrolases > 3.1  Acting on ester bonds > 3.1.13  Exoribonucleases producing 5'-phosphomonoesters > 3.1.13.4  poly(A)-specific ribonuclease
  Messenger RNA biogenesis > Eukaryotic type > mRNA surveillance and transport factors > mRNA cycle factors > P-body specific factors
  Messenger RNA biogenesis > Eukaryotic type > mRNA degradation factors > 3'-5' decay > Pan complex

## Genes in model organisms
  Homo sapiens (human): PAN2
  Mus musculus (house mouse): Pan2
  Drosophila melanogaster (fruit fly): PAN2
  Caenorhabditis elegans (nematode): panl-2
  Saccharomyces cerevisiae (budding yeast): PAN2
  Rattus norvegicus (rat): Pan2
  Danio rerio (zebrafish): pan2
  Schizosaccharomyces pombe (fission yeast): pan2

## Cross-references
  GO: 0004535

## References
  Uchida N et al. Identification of a human cytoplasmic poly(A) nuclease complex stimulated by poly(A)-binding protein. J Biol Chem 279:1383-91 (2004) PMID:14583602
